MNXR99148: Fatty acid CoA ligase tetradecenoate

Reaction: diphosphate (MNXM11) + H(+) (MNXM1) + a tetradecenoyl-CoA (n-C14:1CoA) (MNXM2290) + AMP (MNXM728294) = (9E)-tetradecenoic acid (MNXM1364443) + ATP (MNXM3) + CoA (MNXM727276)
Mass and charge balanced.
EC numbers: 6.2.1.3 (long-chain-fatty-acid--CoA ligase)

The same reaction in each source database:
- BiGG FACOAL141 (Fatty acid CoA ligase tetradecenoate): AMP C10H12N5O7P + Diphosphate + Tetradecenoyl-CoA (n-C14:1CoA) = ATP C10H12N5O13P3 + Coenzyme A + Tetradecenoate (n-C14:1)
- BiGG FACOAL141p (Fatty acid CoA ligase tetradecenoate peroxisomal): AMP C10H12N5O7P + Diphosphate + Tetradecenoyl-CoA (n-C14:1CoA) = ATP C10H12N5O13P3 + Coenzyme A + Tetradecenoate (n-C14:1)
